pregn-5-ene-3,20-dione-17-ol (cpd26603) in ModelSEED biochemistry

formula C21H30O3, charge 0, mass 330.0; SMILES CC(=O)[C@@]1(O)CC[C@H]2[C@@H]3CC=C4CC(=O)CC[C@]4(C)[C@H]3CC[C@@]21C; InChIKey RCFJDVCRANOZEL-CEGNMAFCSA-N

Synonyms: 17alpha-hydroxypregn-5-ene-3,20-dione

MetaCyc CPD66-27

Formed in:
- NAD + 17alpha-Hydroxypregnenolone <=> NADH + H+ + pregn-5-ene-3,20-dione-17-ol (rxn26980, EC 1.1.1.145)
Consumed in:
- pregn-5-ene-3,20-dione-17-ol <=> 17alpha-Hydroxyprogesterone (rxn26981, EC 5.3.3.1)